# INO80 complex subunit C
KEGG ortholog K11667
Symbol: INO80C, IES6

## Pathways
  ATP-dependent chromatin remodeling (map03082)

## Functional classification
  KEGG Orthology (KO) > Brite Hierarchies > Protein families: genetic information processing > Chromosome and associated proteins
  Chromosome and associated proteins > Eukaryotic type > Chromatin remodeling factors > INO80 complex
  Chromosome and associated proteins > Eukaryotic type > Chromatin remodeling factors > INO80 complex (yeast)

## Genes in model organisms
  Homo sapiens (human): INO80C
  Mus musculus (house mouse): Ino80c
  Drosophila melanogaster (fruit fly): CG12659
  Saccharomyces cerevisiae (budding yeast): IES6
  Arabidopsis thaliana (thale cress): AT4G38495
  Rattus norvegicus (rat): Ino80c
  Danio rerio (zebrafish): ino80c
  Schizosaccharomyces pombe (fission yeast): ies6
  Oryza sativa japonica (Japanese rice): 4335351

## References
  Jin J et al. A mammalian chromatin remodeling complex with similarities to the yeast INO80 complex. J Biol Chem 280:41207-12 (2005) PMID:16230350
  Morrison AJ et al. INO80 and gamma-H2AX interaction links ATP-dependent chromatin remodeling to DNA damage repair. Cell 119:767-75 (2004) PMID:15607974
